Calpain-mediated mechanisms underlying chronic spasticity and neuropathic pain after spinal cord injury (SCI)
Calpains at the Crossroads of Spinal Cord Physiology, Plasticity, and Pathology. Frédéric Brocard, et al. Cells. 2025 Oct;14(19). PMC12523665, F4

Calpain-mediated mechanisms underlying chronic spasticity and neuropathic pain after spinal cord injury (SCI). (A) In motoneurons below a chronic SCI, sustained calpain-1 activation, triggered by increased intracellular calcium, cleaves the inactivation gate of voltage-gated sodium (Nav) channels, resulting in persistent sodium currents (INaP) and bistable firing. Calpain-1 also mediates the proteolytic cleavage of the potassium-chloride cotransporter KCC2, which leads to chloride homeostasis disruption and a reduction in inhibitory synaptic transmission. Finally, calpain-1 cleaves its own endogenous inhibitor, calpastatin, thus further increasing calpain activity. This cascade of events leads to motoneuron hyperexcitability, exaggerated reflex activity and spasticity. (B) In the dorsal horn, injury-induced microglial activation releases BDNF which activates TrkB signaling and upregulates calpain-1/2, further promoting KCC2 cleavage and the release pro-inflammatory cytokines (TNF-α, IL-6). This disrupts the chloride gradient, resulting in disinhibition and central sensitization, a key component of chronic neuropathic pain. Symbols: black arrows = signaling flow; black line ending with a filled circle = inhibition; scissors = proteolysis; “?” = hypothetical pathway

Automatic matches of the figure's words to Homo sapiens gene names (unchecked): BDNF, TNF, IL6
